One subsystem of sintGEM, a genome-scale metabolic model of Sungouiella intermedia: 568 reactions and 35 genes (part 5 of 5).

444. PI phospholipase B (1-16:1, 2-18:1), cell envelope, EC 3.1.1.5
   1-phosphatidyl-1D-myo-inositol (1-16:1, 2-18:1) + H2O → H+ + oleate + 1-acylglycerophosphoinositol (16:1)  (cell envelope)
   Genes: YMR006C [Seq_1136] or YMR006C [Seq_2308] or CIC11T00000003222
   Evidence: PMID 22345606

445. PI phospholipase B (1-18:0, 2-18:1), cell envelope, EC 3.1.1.5
   1-phosphatidyl-1D-myo-inositol (1-18:0, 2-18:1) + H2O → H+ + oleate + 1-acylglycerophosphoinositol (18:0)  (cell envelope)
   Genes: YMR006C [Seq_1136] or YMR006C [Seq_2308] or CIC11T00000003222
   Evidence: PMID 22345606

446. PI phospholipase B (1-18:1, 2-18:1), cell envelope, EC 3.1.1.5
   1-phosphatidyl-1D-myo-inositol (1-18:1, 2-18:1) + H2O → H+ + oleate + 1-acylglycerophosphoinositol (18:1)  (cell envelope)
   Genes: YMR006C [Seq_1136] or YMR006C [Seq_2308] or CIC11T00000003222
   Evidence: PMID 22345606

447. PC phospholipase D (1-16:0, 2-16:1), cell envelope, EC 3.1.4.4
   phosphatidylcholine (1-16:0, 2-16:1) + H2O → choline + H+ + phosphatidate (1-16:0, 2-16:1)  (cell envelope)
   Genes: YKR031C [Seq_727]
   Evidence: PMID 22345606

448. PC phospholipase D (1-16:1, 2-16:1), cell envelope, EC 3.1.4.4
   H2O + phosphatidylcholine (1-16:1, 2-16:1) → choline + H+ + phosphatidate (1-16:1, 2-16:1)  (cell envelope)
   Genes: YKR031C [Seq_727]
   Evidence: PMID 22345606

449. PC phospholipase D (1-18:0, 2-16:1), cell envelope, EC 3.1.4.4
   H2O + phosphatidylcholine (1-18:0, 2-16:1) → choline + H+ + phosphatidate (1-18:0, 2-16:1)  (cell envelope)
   Genes: YKR031C [Seq_727]
   Evidence: PMID 22345606

450. PC phospholipase D (1-18:1, 2-16:1), cell envelope, EC 3.1.4.4
   H2O + phosphatidylcholine (1-18:1, 2-16:1) → choline + H+ + phosphatidate (1-18:1, 2-16:1)  (cell envelope)
   Genes: YKR031C [Seq_727]
   Evidence: PMID 22345606

451. PC phospholipase D (1-16:0, 2-18:1), cell envelope, EC 3.1.4.4
   H2O + phosphatidylcholine (1-16:0, 2-18:1) → choline + H+ + phosphatidate (1-16:0, 2-18:1)  (cell envelope)
   Genes: YKR031C [Seq_727]
   Evidence: PMID 22345606

452. PC phospholipase D (1-16:1, 2-18:1), cell envelope, EC 3.1.4.4
   H2O + phosphatidylcholine (1-16:1, 2-18:1) → choline + H+ + phosphatidate (1-16:1, 2-18:1)  (cell envelope)
   Genes: YKR031C [Seq_727]
   Evidence: PMID 22345606

453. PC phospholipase D (1-18:0, 2-18:1), cell envelope, EC 3.1.4.4
   H2O + phosphatidylcholine (1-18:0, 2-18:1) → choline + H+ + phosphatidate (1-18:0, 2-18:1)  (cell envelope)
   Genes: YKR031C [Seq_727]
   Evidence: PMID 22345606

454. PC phospholipase D (1-18:1, 2-18:1), cell envelope, EC 3.1.4.4
   H2O + phosphatidylcholine (1-18:1, 2-18:1) → choline + H+ + phosphatidate (1-18:1, 2-18:1)  (cell envelope)
   Genes: YKR031C [Seq_727]
   Evidence: PMID 22345606

455. DGPP phosphatase (1-16:0, 2-16:1), vacuolar membrane, EC 3.1.3.4, 3.1.3.81
   H2O + 1,2-diacylglycerol 3-diphosphate (1-16:0, 2-16:1) → phosphatidate (1-16:0, 2-16:1) + phosphate + H+  (vacuolar membrane)
   Genes: YDR284C [Seq_4817]
   Evidence: PMID 22345606

456. PA phosphatase (1-16:0, 2-16:1), vacuolar membrane, EC 3.1.3.4, 3.1.3.81
   phosphatidate (1-16:0, 2-16:1) + H2O → phosphate + diglyceride (1-16:0, 2-16:1)  (vacuolar membrane)
   Genes: YDR284C [Seq_4817]
   Evidence: PMID 22345606

457. DGPP phosphatase (1-16:1, 2-16:1), vacuolar membrane, EC 3.1.3.4, 3.1.3.81
   H2O + 1,2-diacylglycerol 3-diphosphate (1-16:1, 2-16:1) → phosphate + phosphatidate (1-16:1, 2-16:1) + H+  (vacuolar membrane)
   Genes: YDR284C [Seq_4817]
   Evidence: PMID 22345606

458. PA phosphatase (1-16:1, 2-16:1), vacuolar membrane, EC 3.1.3.4, 3.1.3.81
   H2O + phosphatidate (1-16:1, 2-16:1) → phosphate + diglyceride (1-16:1, 2-16:1)  (vacuolar membrane)
   Genes: YDR284C [Seq_4817]
   Evidence: PMID 22345606

459. DGPP phosphatase (1-18:0, 2-16:1), vacuolar membrane, EC 3.1.3.4, 3.1.3.81
   H2O + 1,2-diacylglycerol 3-diphosphate (1-18:0, 2-16:1) → phosphate + phosphatidate (1-18:0, 2-16:1) + H+  (vacuolar membrane)
   Genes: YDR284C [Seq_4817]
   Evidence: PMID 22345606

460. PA phosphatase (1-18:0, 2-16:1), vacuolar membrane, EC 3.1.3.4, 3.1.3.81
   H2O + phosphatidate (1-18:0, 2-16:1) → phosphate + diglyceride (1-18:0, 2-16:1)  (vacuolar membrane)
   Genes: YDR284C [Seq_4817]
   Evidence: PMID 22345606

461. DGPP phosphatase (1-18:1, 2-16:1), vacuolar membrane, EC 3.1.3.4, 3.1.3.81
   H2O + 1,2-diacylglycerol 3-diphosphate (1-18:1, 2-16:1) → phosphate + phosphatidate (1-18:1, 2-16:1) + H+  (vacuolar membrane)
   Genes: YDR284C [Seq_4817]
   Evidence: PMID 22345606

462. PA phosphatase (1-18:1, 2-16:1), vacuolar membrane, EC 3.1.3.4, 3.1.3.81
   H2O + phosphatidate (1-18:1, 2-16:1) → phosphate + diglyceride (1-18:1, 2-16:1)  (vacuolar membrane)
   Genes: YDR284C [Seq_4817]
   Evidence: PMID 22345606

463. DGPP phosphatase (1-16:0, 2-18:1), vacuolar membrane, EC 3.1.3.4, 3.1.3.81
   H2O + 1,2-diacylglycerol 3-diphosphate (1-16:0, 2-18:1) → phosphate + phosphatidate (1-16:0, 2-18:1) + H+  (vacuolar membrane)
   Genes: YDR284C [Seq_4817]
   Evidence: PMID 22345606

464. PA phosphatase (1-16:0, 2-18:1), vacuolar membrane, EC 3.1.3.4, 3.1.3.81
   H2O + phosphatidate (1-16:0, 2-18:1) → phosphate + diglyceride (1-16:0, 2-18:1)  (vacuolar membrane)
   Genes: YDR284C [Seq_4817]
   Evidence: PMID 22345606

465. DGPP phosphatase (1-16:1, 2-18:1), vacuolar membrane, EC 3.1.3.4, 3.1.3.81
   H2O + 1,2-diacylglycerol 3-diphosphate (1-16:1, 2-18:1) → phosphate + phosphatidate (1-16:1, 2-18:1) + H+  (vacuolar membrane)
   Genes: YDR284C [Seq_4817]
   Evidence: PMID 22345606

466. PA phosphatase (1-16:1, 2-18:1), vacuolar membrane, EC 3.1.3.4, 3.1.3.81
   H2O + phosphatidate (1-16:1, 2-18:1) → phosphate + diglyceride (1-16:1, 2-18:1)  (vacuolar membrane)
   Genes: YDR284C [Seq_4817]
   Evidence: PMID 22345606

467. DGPP phosphatase (1-18:0, 2-18:1), vacuolar membrane, EC 3.1.3.4, 3.1.3.81
   H2O + 1,2-diacylglycerol 3-diphosphate (1-18:0, 2-18:1) → phosphate + phosphatidate (1-18:0, 2-18:1) + H+  (vacuolar membrane)
   Genes: YDR284C [Seq_4817]
   Evidence: PMID 22345606

468. PA phosphatase (1-18:0, 2-18:1), vacuolar membrane, EC 3.1.3.4, 3.1.3.81
   H2O + phosphatidate (1-18:0, 2-18:1) → phosphate + diglyceride (1-18:0, 2-18:1)  (vacuolar membrane)
   Genes: YDR284C [Seq_4817]
   Evidence: PMID 22345606

469. DGPP phosphatase (1-18:1, 2-18:1), vacuolar membrane, EC 3.1.3.4, 3.1.3.81
   H2O + 1,2-diacylglycerol 3-diphosphate (1-18:1, 2-18:1) → phosphate + phosphatidate (1-18:1, 2-18:1) + H+  (vacuolar membrane)
   Genes: YDR284C [Seq_4817]
   Evidence: PMID 22345606

470. PA phosphatase (1-18:1, 2-18:1), vacuolar membrane, EC 3.1.3.4, 3.1.3.81
   H2O + phosphatidate (1-18:1, 2-18:1) → phosphate + diglyceride (1-18:1, 2-18:1)  (vacuolar membrane)
   Genes: YDR284C [Seq_4817]
   Evidence: PMID 22345606

471. lysoPA phosphatase (16:0), vacuolar membrane, EC 3.1.3.4, 3.1.3.81
   H2O + 1-acyl-sn-glycerol 3-phosphate (16:0) → phosphate + 1-monoglyceride (16:0)  (vacuolar membrane)
   Genes: YDR284C [Seq_4817]
   Evidence: PMID 22345606

472. lysoPA phosphatase (16:1), vacuolar membrane, EC 3.1.3.4, 3.1.3.81
   H2O + 1-acyl-sn-glycerol 3-phosphate (16:1) → phosphate + 1-monoglyceride (16:1)  (vacuolar membrane)
   Genes: YDR284C [Seq_4817]
   Evidence: PMID 22345606

473. lysoPA phosphatase (18:0), vacuolar membrane, EC 3.1.3.4, 3.1.3.81
   H2O + 1-acyl-sn-glycerol 3-phosphate (18:0) → phosphate + 1-monoglyceride (18:0)  (vacuolar membrane)
   Genes: YDR284C [Seq_4817]
   Evidence: PMID 22345606

474. lysoPA phosphatase (18:1), vacuolar membrane, EC 3.1.3.4, 3.1.3.81
   H2O + 1-acyl-sn-glycerol 3-phosphate (18:1) → phosphate + 1-monoglyceride (18:1)  (vacuolar membrane)
   Genes: YDR284C [Seq_4817]
   Evidence: PMID 22345606

475. TAG lipase (1-16:0, 2-16:1, 3-16:0), lipid particle, EC 3.1.1.-, 3.1.1.3
   triglyceride (1-16:0, 2-16:1, 3-16:0) + H2O → H+ + palmitate + diglyceride (1-16:0, 2-16:1)  (lipid particle)
   Genes: YBR204C [Seq_3546] or YKR089C [Seq_2377] or YMR313C [Seq_1975] or YCR068W [Seq_2844]
   Evidence: PMID 22345606

476. TAG lipase (1-16:0, 2-16:1, 3-16:1), lipid particle, EC 3.1.1.-, 3.1.1.3
   triglyceride (1-16:0, 2-16:1, 3-16:1) + H2O → H+ + palmitoleate + diglyceride (1-16:0, 2-16:1)  (lipid particle)
   Genes: YBR204C [Seq_3546] or YKR089C [Seq_2377] or YMR313C [Seq_1975]
   Evidence: PMID 22345606

477. TAG lipase (1-16:0, 2-16:1, 3-18:0), lipid particle, EC 3.1.1.-, 3.1.1.3
   triglyceride (1-16:0, 2-16:1, 3-18:0) + H2O → H+ + stearate + diglyceride (1-16:0, 2-16:1)  (lipid particle)
   Genes: YBR204C [Seq_3546] or YKR089C [Seq_2377] or YMR313C [Seq_1975]
   Evidence: PMID 22345606

478. TAG lipase (1-16:0, 2-16:1, 3-18:1), lipid particle, EC 3.1.1.-, 3.1.1.3
   triglyceride (1-16:0, 2-16:1, 3-18:1) + H2O → H+ + oleate + diglyceride (1-16:0, 2-16:1)  (lipid particle)
   Genes: YBR204C [Seq_3546] or YKR089C [Seq_2377] or YMR313C [Seq_1975]
   Evidence: PMID 22345606

479. TAG lipase (1-16:1, 2-16:1, 3-16:0), lipid particle, EC 3.1.1.-, 3.1.1.3
   triglyceride (1-16:1, 2-16:1, 3-16:0) + H2O → H+ + palmitate + diglyceride (1-16:1, 2-16:1)  (lipid particle)
   Genes: YBR204C [Seq_3546] or YKR089C [Seq_2377] or YMR313C [Seq_1975]
   Evidence: PMID 22345606

480. TAG lipase (1-16:1, 2-16:1, 3-16:1), lipid particle, EC 3.1.1.-, 3.1.1.3
   triglyceride (1-16:1, 2-16:1, 3-16:1) + H2O → H+ + palmitoleate + diglyceride (1-16:1, 2-16:1)  (lipid particle)
   Genes: YBR204C [Seq_3546] or YKR089C [Seq_2377] or YMR313C [Seq_1975]
   Evidence: PMID 22345606

481. TAG lipase (1-16:1, 2-16:1, 3-18:0), lipid particle, EC 3.1.1.-, 3.1.1.3
   triglyceride (1-16:1, 2-16:1, 3-18:0) + H2O → H+ + stearate + diglyceride (1-16:1, 2-16:1)  (lipid particle)
   Genes: YBR204C [Seq_3546] or YKR089C [Seq_2377] or YMR313C [Seq_1975]
   Evidence: PMID 22345606

482. TAG lipase (1-16:1, 2-16:1, 3-18:1), lipid particle, EC 3.1.1.-, 3.1.1.3
   triglyceride (1-16:1, 2-16:1, 3-18:1) + H2O → H+ + oleate + diglyceride (1-16:1, 2-16:1)  (lipid particle)
   Genes: YBR204C [Seq_3546] or YKR089C [Seq_2377] or YMR313C [Seq_1975]
   Evidence: PMID 22345606

483. TAG lipase (1-18:0, 2-16:1, 3-16:0), lipid particle, EC 3.1.1.-, 3.1.1.3
   triglyceride (1-18:0, 2-16:1, 3-16:0) + H2O → H+ + palmitate + diglyceride (1-18:0, 2-16:1)  (lipid particle)
   Genes: YBR204C [Seq_3546] or YKR089C [Seq_2377] or YMR313C [Seq_1975]
   Evidence: PMID 22345606

484. TAG lipase (1-18:0, 2-16:1, 3-16:1), lipid particle, EC 3.1.1.-, 3.1.1.3
   triglyceride (1-18:0, 2-16:1, 3-16:1) + H2O → H+ + palmitoleate + diglyceride (1-18:0, 2-16:1)  (lipid particle)
   Genes: YBR204C [Seq_3546] or YKR089C [Seq_2377] or YMR313C [Seq_1975]
   Evidence: PMID 22345606

485. TAG lipase (1-18:0, 2-16:1, 3-18:0), lipid particle, EC 3.1.1.-, 3.1.1.3
   triglyceride (1-18:0, 2-16:1, 3-18:0) + H2O → H+ + stearate + diglyceride (1-18:0, 2-16:1)  (lipid particle)
   Genes: YBR204C [Seq_3546] or YKR089C [Seq_2377] or YMR313C [Seq_1975]
   Evidence: PMID 22345606

486. TAG lipase (1-18:0, 2-16:1, 3-18:1), lipid particle, EC 3.1.1.-, 3.1.1.3
   triglyceride (1-18:0, 2-16:1, 3-18:1) + H2O → H+ + oleate + diglyceride (1-18:0, 2-16:1)  (lipid particle)
   Genes: YBR204C [Seq_3546] or YKR089C [Seq_2377] or YMR313C [Seq_1975]
   Evidence: PMID 22345606

487. TAG lipase (1-18:1, 2-16:1, 3-16:0), lipid particle, EC 3.1.1.-, 3.1.1.3
   triglyceride (1-18:1, 2-16:1, 3-16:0) + H2O → H+ + palmitate + diglyceride (1-18:1, 2-16:1)  (lipid particle)
   Genes: YBR204C [Seq_3546] or YKR089C [Seq_2377] or YMR313C [Seq_1975]
   Evidence: PMID 22345606

488. TAG lipase (1-18:1, 2-16:1, 3-16:1), lipid particle, EC 3.1.1.-, 3.1.1.3
   triglyceride (1-18:1, 2-16:1, 3-16:1) + H2O → H+ + palmitoleate + diglyceride (1-18:1, 2-16:1)  (lipid particle)
   Genes: YBR204C [Seq_3546] or YKR089C [Seq_2377] or YMR313C [Seq_1975]
   Evidence: PMID 22345606

489. TAG lipase (1-18:1, 2-16:1, 3-18:0), lipid particle, EC 3.1.1.-, 3.1.1.3
   triglyceride (1-18:1, 2-16:1, 3-18:0) + H2O → H+ + stearate + diglyceride (1-18:1, 2-16:1)  (lipid particle)
   Genes: YBR204C [Seq_3546] or YKR089C [Seq_2377] or YMR313C [Seq_1975]
   Evidence: PMID 22345606

490. TAG lipase (1-18:1, 2-16:1, 3-18:1), lipid particle, EC 3.1.1.-, 3.1.1.3
   triglyceride (1-18:1, 2-16:1, 3-18:1) + H2O → H+ + oleate + diglyceride (1-18:1, 2-16:1)  (lipid particle)
   Genes: YBR204C [Seq_3546] or YKR089C [Seq_2377] or YMR313C [Seq_1975]
   Evidence: PMID 22345606

491. TAG lipase (1-16:0, 2-18:1, 3-16:0), lipid particle, EC 3.1.1.-, 3.1.1.3
   triglyceride (1-16:0, 2-18:1, 3-16:0) + H2O → H+ + palmitate + diglyceride (1-16:0, 2-18:1)  (lipid particle)
   Genes: YBR204C [Seq_3546] or YKR089C [Seq_2377] or YMR313C [Seq_1975]
   Evidence: PMID 22345606

492. TAG lipase (1-16:0, 2-18:1, 3-16:1), lipid particle, EC 3.1.1.-, 3.1.1.3
   triglyceride (1-16:0, 2-18:1, 3-16:1) + H2O → H+ + palmitoleate + diglyceride (1-16:0, 2-18:1)  (lipid particle)
   Genes: YBR204C [Seq_3546] or YKR089C [Seq_2377] or YMR313C [Seq_1975]
   Evidence: PMID 22345606

493. TAG lipase (1-16:0, 2-18:1, 3-18:0), lipid particle, EC 3.1.1.-, 3.1.1.3
   triglyceride (1-16:0, 2-18:1, 3-18:0) + H2O → H+ + stearate + diglyceride (1-16:0, 2-18:1)  (lipid particle)
   Genes: YBR204C [Seq_3546] or YKR089C [Seq_2377] or YMR313C [Seq_1975]
   Evidence: PMID 22345606

494. TAG lipase (1-16:0, 2-18:1, 3-18:1), lipid particle, EC 3.1.1.-, 3.1.1.3
   triglyceride (1-16:0, 2-18:1, 3-18:1) + H2O → H+ + oleate + diglyceride (1-16:0, 2-18:1)  (lipid particle)
   Genes: YBR204C [Seq_3546] or YKR089C [Seq_2377] or YMR313C [Seq_1975]
   Evidence: PMID 22345606

495. TAG lipase (1-16:1, 2-18:1, 3-16:0), lipid particle, EC 3.1.1.-, 3.1.1.3
   triglyceride (1-16:1, 2-18:1, 3-16:0) + H2O → H+ + palmitate + diglyceride (1-16:1, 2-18:1)  (lipid particle)
   Genes: YBR204C [Seq_3546] or YKR089C [Seq_2377] or YMR313C [Seq_1975]
   Evidence: PMID 22345606

496. TAG lipase (1-16:1, 2-18:1, 3-16:1), lipid particle, EC 3.1.1.-, 3.1.1.3
   triglyceride (1-16:1, 2-18:1, 3-16:1) + H2O → H+ + palmitoleate + diglyceride (1-16:1, 2-18:1)  (lipid particle)
   Genes: YBR204C [Seq_3546] or YKR089C [Seq_2377] or YMR313C [Seq_1975]
   Evidence: PMID 22345606

497. TAG lipase (1-16:1, 2-18:1, 3-18:0), lipid particle, EC 3.1.1.-, 3.1.1.3
   triglyceride (1-16:1, 2-18:1, 3-18:0) + H2O → H+ + stearate + diglyceride (1-16:1, 2-18:1)  (lipid particle)
   Genes: YBR204C [Seq_3546] or YKR089C [Seq_2377] or YMR313C [Seq_1975]
   Evidence: PMID 22345606

498. TAG lipase (1-16:1, 2-18:1, 3-18:1), lipid particle, EC 3.1.1.-, 3.1.1.3
   triglyceride (1-16:1, 2-18:1, 3-18:1) + H2O → H+ + oleate + diglyceride (1-16:1, 2-18:1)  (lipid particle)
   Genes: YBR204C [Seq_3546] or YKR089C [Seq_2377] or YMR313C [Seq_1975]
   Evidence: PMID 22345606

499. TAG lipase (1-18:0, 2-18:1, 3-16:0), lipid particle, EC 3.1.1.-, 3.1.1.3
   triglyceride (1-18:0, 2-18:1, 3-16:0) + H2O → H+ + palmitate + diglyceride (1-18:0, 2-18:1)  (lipid particle)
   Genes: YBR204C [Seq_3546] or YKR089C [Seq_2377] or YMR313C [Seq_1975]
   Evidence: PMID 22345606

500. TAG lipase (1-18:0, 2-18:1, 3-16:1), lipid particle, EC 3.1.1.-, 3.1.1.3
   triglyceride (1-18:0, 2-18:1, 3-16:1) + H2O → H+ + palmitoleate + diglyceride (1-18:0, 2-18:1)  (lipid particle)
   Genes: YBR204C [Seq_3546] or YKR089C [Seq_2377] or YMR313C [Seq_1975]
   Evidence: PMID 22345606

501. TAG lipase (1-18:0, 2-18:1, 3-18:0), lipid particle, EC 3.1.1.-, 3.1.1.3
   triglyceride (1-18:0, 2-18:1, 3-18:0) + H2O → H+ + stearate + diglyceride (1-18:0, 2-18:1)  (lipid particle)
   Genes: YBR204C [Seq_3546] or YKR089C [Seq_2377] or YMR313C [Seq_1975]
   Evidence: PMID 22345606

502. TAG lipase (1-18:0, 2-18:1, 3-18:1), lipid particle, EC 3.1.1.-, 3.1.1.3
   triglyceride (1-18:0, 2-18:1, 3-18:1) + H2O → H+ + oleate + diglyceride (1-18:0, 2-18:1)  (lipid particle)
   Genes: YBR204C [Seq_3546] or YKR089C [Seq_2377] or YMR313C [Seq_1975]
   Evidence: PMID 22345606

503. TAG lipase (1-18:1, 2-18:1, 3-16:0), lipid particle, EC 3.1.1.-, 3.1.1.3
   triglyceride (1-18:1, 2-18:1, 3-16:0) + H2O → H+ + palmitate + diglyceride (1-18:1, 2-18:1)  (lipid particle)
   Genes: YBR204C [Seq_3546] or YKR089C [Seq_2377] or YMR313C [Seq_1975]
   Evidence: PMID 22345606

504. TAG lipase (1-18:1, 2-18:1, 3-16:1), lipid particle, EC 3.1.1.-, 3.1.1.3
   triglyceride (1-18:1, 2-18:1, 3-16:1) + H2O → H+ + palmitoleate + diglyceride (1-18:1, 2-18:1)  (lipid particle)
   Genes: YBR204C [Seq_3546] or YKR089C [Seq_2377] or YMR313C [Seq_1975]
   Evidence: PMID 22345606

505. TAG lipase (1-18:1, 2-18:1, 3-18:0), lipid particle, EC 3.1.1.-, 3.1.1.3
   triglyceride (1-18:1, 2-18:1, 3-18:0) + H2O → H+ + stearate + diglyceride (1-18:1, 2-18:1)  (lipid particle)
   Genes: YBR204C [Seq_3546] or YKR089C [Seq_2377] or YMR313C [Seq_1975]
   Evidence: PMID 22345606

506. TAG lipase (1-18:1, 2-18:1, 3-18:1), lipid particle, EC 3.1.1.-, 3.1.1.3
   triglyceride (1-18:1, 2-18:1, 3-18:1) + H2O → H+ + oleate + diglyceride (1-18:1, 2-18:1)  (lipid particle)
   Genes: YBR204C [Seq_3546] or YKR089C [Seq_2377] or YMR313C [Seq_1975]
   Evidence: PMID 22345606

507. PC phospholipase A2 (1-16:0, 2-16:1), lipid particle, EC 3.1.1.3
   H2O + phosphatidylcholine (1-16:0, 2-16:1) → H+ + palmitoleate + 1-acylglycerophosphocholine (16:0)  (lipid particle)
   Genes: YKR089C [Seq_2377]
   Evidence: PMID 22345606

508. PC phospholipase A2 (1-16:1, 2-16:1), lipid particle, EC 3.1.1.3
   H2O + phosphatidylcholine (1-16:1, 2-16:1) → H+ + palmitoleate + 1-acylglycerophosphocholine (16:1)  (lipid particle)
   Genes: YKR089C [Seq_2377]
   Evidence: PMID 22345606

509. PC phospholipase A2 (1-18:0, 2-16:1), lipid particle, EC 3.1.1.3
   H2O + phosphatidylcholine (1-18:0, 2-16:1) → H+ + palmitoleate + 1-acylglycerophosphocholine (18:0)  (lipid particle)
   Genes: YKR089C [Seq_2377]
   Evidence: PMID 22345606

510. PC phospholipase A2 (1-18:1, 2-16:1), lipid particle, EC 3.1.1.3
   H2O + phosphatidylcholine (1-18:1, 2-16:1) → H+ + palmitoleate + 1-acylglycerophosphocholine (18:1)  (lipid particle)
   Genes: YKR089C [Seq_2377]
   Evidence: PMID 22345606

511. PC phospholipase A2 (1-16:0, 2-18:1), lipid particle, EC 3.1.1.3
   H2O + phosphatidylcholine (1-16:0, 2-18:1) → H+ + oleate + 1-acylglycerophosphocholine (16:0)  (lipid particle)
   Genes: YKR089C [Seq_2377]
   Evidence: PMID 22345606

512. PC phospholipase A2 (1-16:1, 2-18:1), lipid particle, EC 3.1.1.3
   H2O + phosphatidylcholine (1-16:1, 2-18:1) → H+ + oleate + 1-acylglycerophosphocholine (16:1)  (lipid particle)
   Genes: YKR089C [Seq_2377]
   Evidence: PMID 22345606

513. PC phospholipase A2 (1-18:0, 2-18:1), lipid particle, EC 3.1.1.3
   H2O + phosphatidylcholine (1-18:0, 2-18:1) → H+ + oleate + 1-acylglycerophosphocholine (18:0)  (lipid particle)
   Genes: YKR089C [Seq_2377]
   Evidence: PMID 22345606

514. PC phospholipase A2 (1-18:1, 2-18:1), lipid particle, EC 3.1.1.3
   H2O + phosphatidylcholine (1-18:1, 2-18:1) → H+ + oleate + 1-acylglycerophosphocholine (18:1)  (lipid particle)
   Genes: YKR089C [Seq_2377]
   Evidence: PMID 22345606

515. PE phospholipase A2 (1-16:0, 2-16:1), lipid particle, EC 3.1.1.3
   H2O + phosphatidylethanolamine (1-16:0, 2-16:1) → H+ + palmitoleate + 1-acylglycerophosphoethanolamine (16:0)  (lipid particle)
   Genes: YKR089C [Seq_2377]
   Evidence: PMID 22345606

516. PE phospholipase A2 (1-16:1, 2-16:1), lipid particle, EC 3.1.1.3
   H2O + phosphatidylethanolamine (1-16:1, 2-16:1) → H+ + palmitoleate + 1-acylglycerophosphoethanolamine (16:1)  (lipid particle)
   Genes: YKR089C [Seq_2377]
   Evidence: PMID 22345606

517. PE phospholipase A2 (1-18:0, 2-16:1), lipid particle, EC 3.1.1.3
   H2O + phosphatidylethanolamine (1-18:0, 2-16:1) → H+ + palmitoleate + 1-acylglycerophosphoethanolamine (18:0)  (lipid particle)
   Genes: YKR089C [Seq_2377]
   Evidence: PMID 22345606

518. PE phospholipase A2 (1-18:1, 2-16:1), lipid particle, EC 3.1.1.3
   H2O + phosphatidylethanolamine (1-18:1, 2-16:1) → H+ + palmitoleate + 1-acylglycerophosphoethanolamine (18:1)  (lipid particle)
   Genes: YKR089C [Seq_2377]
   Evidence: PMID 22345606

519. PE phospholipase A2 (1-16:0, 2-18:1), lipid particle, EC 3.1.1.3
   H2O + phosphatidylethanolamine (1-16:0, 2-18:1) → H+ + oleate + 1-acylglycerophosphoethanolamine (16:0)  (lipid particle)
   Genes: YKR089C [Seq_2377]
   Evidence: PMID 22345606

520. PE phospholipase A2 (1-16:1, 2-18:1), lipid particle, EC 3.1.1.3
   H2O + phosphatidylethanolamine (1-16:1, 2-18:1) → H+ + oleate + 1-acylglycerophosphoethanolamine (16:1)  (lipid particle)
   Genes: YKR089C [Seq_2377]
   Evidence: PMID 22345606

521. PE phospholipase A2 (1-18:0, 2-18:1), lipid particle, EC 3.1.1.3
   H2O + phosphatidylethanolamine (1-18:0, 2-18:1) → H+ + oleate + 1-acylglycerophosphoethanolamine (18:0)  (lipid particle)
   Genes: YKR089C [Seq_2377]
   Evidence: PMID 22345606

522. PE phospholipase A2 (1-18:1, 2-18:1), lipid particle, EC 3.1.1.3
   H2O + phosphatidylethanolamine (1-18:1, 2-18:1) → H+ + oleate + 1-acylglycerophosphoethanolamine (18:1)  (lipid particle)
   Genes: YKR089C [Seq_2377]
   Evidence: PMID 22345606

523. glycerol-3-phosphate dehydrogenase (fad), EC 1.1.5.3
   FAD + glycerol 3-phosphate → dihydroxyacetone phosphate + FADH2  (mitochondrion)
   Genes: YIL155C [Seq_1347]

524. glycerol-3-phosphate dehydrogenase (NAD), EC 1.1.1.8
   dihydroxyacetone phosphate + H+ + NADH → glycerol 3-phosphate + NAD  (mitochondrion)
   Genes: YOL059W [Seq_3266] or YOL059W [Seq_80]

525. PA phosphatase (1-16:0, 2-16:1), ER membrane, EC 3.1.3.4
   H2O + phosphatidate (1-16:0, 2-16:1) → phosphate + diglyceride (1-16:0, 2-16:1)  (endoplasmic reticulum membrane)
   Genes: YMR165C [Seq_291]
   Evidence: PMID 22345606

526. DAG kinase (1-16:0, 2-16:1), ER membrane, EC 2.7.1.174
   diglyceride (1-16:0, 2-16:1) + CTP → H+ + phosphatidate (1-16:0, 2-16:1) + CDP  (endoplasmic reticulum membrane)
   Genes: YOR311C [Seq_4617]
   Evidence: PMID 22345606

527. CDP-diacylglycerol synthase (1-16:0, 2-16:1), ER membrane, EC 2.7.7.41
   H+ + phosphatidate (1-16:0, 2-16:1) + CTP ⇌ diphosphate + CDP-diacylglycerol (1-16:0, 2-16:1)  (endoplasmic reticulum membrane)
   Genes: YBR029C [Seq_2170]
   Evidence: PMID 22345606

528. PS synthase (1-16:0, 2-16:1), ER membrane, EC 2.7.8.8
   CDP-diacylglycerol (1-16:0, 2-16:1) + L-serine → H+ + CMP + phosphatidyl-L-serine (1-16:0, 2-16:1)  (endoplasmic reticulum membrane)
   Genes: YER026C [Seq_3269]
   Evidence: PMID 22345606

529. PI synthase (1-16:0, 2-16:1), ER membrane, EC 2.7.8.11
   CDP-diacylglycerol (1-16:0, 2-16:1) + myo-inositol → H+ + CMP + 1-phosphatidyl-1D-myo-inositol (1-16:0, 2-16:1)  (endoplasmic reticulum membrane)
   Genes: YPR113W [Seq_5358]
   Evidence: PMID 22345606

530. ethanolaminephosphotransferase (1-16:0, 2-16:1), ER membrane, EC 2.7.8.1, 2.7.8.2
   diglyceride (1-16:0, 2-16:1) + CDP-ethanolamine → H+ + CMP + phosphatidylethanolamine (1-16:0, 2-16:1)  (endoplasmic reticulum membrane)
   Genes: YNL130C [Seq_936]
   Evidence: PMID 22345606

531. PE methyltransferase (1-16:0, 2-16:1), ER membrane, EC 2.1.1.17, 2.1.1.71
   phosphatidylethanolamine (1-16:0, 2-16:1) + S-adenosyl-L-methionine → H+ + S-adenosyl-L-homocysteine + phosphatidyl-N-methylethanolamine (1-16:0, 2-16:1)  (endoplasmic reticulum membrane)
   Genes: YGR157W [Seq_1775] or YJR073C [Seq_2713]
   Evidence: PMID 22345606

532. phosphatidyl-N-methylethanolamine methyltransferase (1-16:0, 2-16:1), ER membrane, EC 2.1.1.17, 2.1.1.71
   S-adenosyl-L-methionine + phosphatidyl-N-methylethanolamine (1-16:0, 2-16:1) → H+ + S-adenosyl-L-homocysteine + phosphatidyl-N,N-dimethylethanolamine (1-16:0, 2-16:1)  (endoplasmic reticulum membrane)
   Genes: YJR073C [Seq_2713]
   Evidence: PMID 22345606

533. phosphatidyl-N,N-dimethylethanolamine methyltransferase (1-16:0, 2-16:1), ER membrane, EC 2.1.1.17, 2.1.1.71
   S-adenosyl-L-methionine + phosphatidyl-N,N-dimethylethanolamine (1-16:0, 2-16:1) → H+ + S-adenosyl-L-homocysteine + phosphatidylcholine (1-16:0, 2-16:1)  (endoplasmic reticulum membrane)
   Genes: YJR073C [Seq_2713]
   Evidence: PMID 22345606

534. PC phospholipase B (1-16:0, 2-16:1), ER membrane, EC 3.1.1.5
   H2O + phosphatidylcholine (1-16:0, 2-16:1) → H+ + palmitoleate + 1-acylglycerophosphocholine (16:0)  (endoplasmic reticulum membrane)
   Genes: YML059C [Seq_1451]
   Evidence: PMID 22345606

535. cholinephosphotransferase (1-16:0, 2-16:1), ER membrane, EC 2.7.8.1, 2.7.8.2
   diglyceride (1-16:0, 2-16:1) + CDP-choline → H+ + CMP + phosphatidylcholine (1-16:0, 2-16:1)  (endoplasmic reticulum membrane)
   Genes: YNL130C [Seq_936]
   Evidence: PMID 22345606

536. PA phosphatase (1-16:1, 2-16:1), ER membrane, EC 3.1.3.4
   H2O + phosphatidate (1-16:1, 2-16:1) → phosphate + diglyceride (1-16:1, 2-16:1)  (endoplasmic reticulum membrane)
   Genes: YMR165C [Seq_291]
   Evidence: PMID 22345606

537. DAG kinase (1-16:1, 2-16:1), ER membrane, EC 2.7.1.174
   diglyceride (1-16:1, 2-16:1) + CTP → H+ + phosphatidate (1-16:1, 2-16:1) + CDP  (endoplasmic reticulum membrane)
   Genes: YOR311C [Seq_4617]
   Evidence: PMID 22345606

538. CDP-diacylglycerol synthase (1-16:1, 2-16:1), ER membrane, EC 2.7.7.41
   H+ + phosphatidate (1-16:1, 2-16:1) + CTP ⇌ diphosphate + CDP-diacylglycerol (1-16:1, 2-16:1)  (endoplasmic reticulum membrane)
   Genes: YBR029C [Seq_2170]
   Evidence: PMID 22345606

539. PS synthase (1-16:1, 2-16:1), ER membrane, EC 2.7.8.8
   CDP-diacylglycerol (1-16:1, 2-16:1) + L-serine → H+ + CMP + phosphatidyl-L-serine (1-16:1, 2-16:1)  (endoplasmic reticulum membrane)
   Genes: YER026C [Seq_3269]
   Evidence: PMID 22345606

540. PI synthase (1-16:1, 2-16:1), ER membrane, EC 2.7.8.11
   CDP-diacylglycerol (1-16:1, 2-16:1) + myo-inositol → H+ + CMP + 1-phosphatidyl-1D-myo-inositol (1-16:1, 2-16:1)  (endoplasmic reticulum membrane)
   Genes: YPR113W [Seq_5358]
   Evidence: PMID 22345606

541. ethanolaminephosphotransferase (1-16:1, 2-16:1), ER membrane, EC 2.7.8.1, 2.7.8.2
   diglyceride (1-16:1, 2-16:1) + CDP-ethanolamine → H+ + CMP + phosphatidylethanolamine (1-16:1, 2-16:1)  (endoplasmic reticulum membrane)
   Genes: YNL130C [Seq_936]
   Evidence: PMID 22345606

542. PE methyltransferase (1-16:1, 2-16:1), ER membrane, EC 2.1.1.17, 2.1.1.71
   S-adenosyl-L-methionine + phosphatidylethanolamine (1-16:1, 2-16:1) → H+ + S-adenosyl-L-homocysteine + phosphatidyl-N-methylethanolamine (1-16:1, 2-16:1)  (endoplasmic reticulum membrane)
   Genes: YGR157W [Seq_1775] or YJR073C [Seq_2713]
   Evidence: PMID 22345606

543. phosphatidyl-N-methylethanolamine methyltransferase (1-16:1, 2-16:1), ER membrane, EC 2.1.1.17, 2.1.1.71
   S-adenosyl-L-methionine + phosphatidyl-N-methylethanolamine (1-16:1, 2-16:1) → H+ + S-adenosyl-L-homocysteine + phosphatidyl-N,N-dimethylethanolamine (1-16:1, 2-16:1)  (endoplasmic reticulum membrane)
   Genes: YJR073C [Seq_2713]
   Evidence: PMID 22345606

544. phosphatidyl-N,N-dimethylethanolamine methyltransferase (1-16:1, 2-16:1), ER membrane, EC 2.1.1.17, 2.1.1.71
   S-adenosyl-L-methionine + phosphatidyl-N,N-dimethylethanolamine (1-16:1, 2-16:1) → H+ + S-adenosyl-L-homocysteine + phosphatidylcholine (1-16:1, 2-16:1)  (endoplasmic reticulum membrane)
   Genes: YJR073C [Seq_2713]
   Evidence: PMID 22345606

545. PC phospholipase B (1-16:1, 2-16:1), ER membrane, EC 3.1.1.5
   H2O + phosphatidylcholine (1-16:1, 2-16:1) → H+ + palmitoleate + 1-acylglycerophosphocholine (16:1)  (endoplasmic reticulum membrane)
   Genes: YML059C [Seq_1451]
   Evidence: PMID 22345606

546. cholinephosphotransferase (1-16:1, 2-16:1), ER membrane, EC 2.7.8.1, 2.7.8.2
   diglyceride (1-16:1, 2-16:1) + CDP-choline → H+ + CMP + phosphatidylcholine (1-16:1, 2-16:1)  (endoplasmic reticulum membrane)
   Genes: YNL130C [Seq_936]
   Evidence: PMID 22345606

547. PA phosphatase (1-18:0, 2-16:1), ER membrane, EC 3.1.3.4
   H2O + phosphatidate (1-18:0, 2-16:1) → phosphate + diglyceride (1-18:0, 2-16:1)  (endoplasmic reticulum membrane)
   Genes: YMR165C [Seq_291]
   Evidence: PMID 22345606

548. DAG kinase (1-18:0, 2-16:1), ER membrane, EC 2.7.1.174
   diglyceride (1-18:0, 2-16:1) + CTP → H+ + phosphatidate (1-18:0, 2-16:1) + CDP  (endoplasmic reticulum membrane)
   Genes: YOR311C [Seq_4617]
   Evidence: PMID 22345606

549. CDP-diacylglycerol synthase (1-18:0, 2-16:1), ER membrane, EC 2.7.7.41
   H+ + phosphatidate (1-18:0, 2-16:1) + CTP ⇌ diphosphate + CDP-diacylglycerol (1-18:0, 2-16:1)  (endoplasmic reticulum membrane)
   Genes: YBR029C [Seq_2170]
   Evidence: PMID 22345606

550. PS synthase (1-18:0, 2-16:1), ER membrane, EC 2.7.8.8
   CDP-diacylglycerol (1-18:0, 2-16:1) + L-serine → H+ + CMP + phosphatidyl-L-serine (1-18:0, 2-16:1)  (endoplasmic reticulum membrane)
   Genes: YER026C [Seq_3269]
   Evidence: PMID 22345606

551. PI synthase (1-18:0, 2-16:1), ER membrane, EC 2.7.8.11
   CDP-diacylglycerol (1-18:0, 2-16:1) + myo-inositol → H+ + CMP + 1-phosphatidyl-1D-myo-inositol (1-18:0, 2-16:1)  (endoplasmic reticulum membrane)
   Genes: YPR113W [Seq_5358]
   Evidence: PMID 22345606

552. ethanolaminephosphotransferase (1-18:0, 2-16:1), ER membrane, EC 2.7.8.1, 2.7.8.2
   diglyceride (1-18:0, 2-16:1) + CDP-ethanolamine → H+ + CMP + phosphatidylethanolamine (1-18:0, 2-16:1)  (endoplasmic reticulum membrane)
   Genes: YNL130C [Seq_936]
   Evidence: PMID 22345606

553. PE methyltransferase (1-18:0, 2-16:1), ER membrane, EC 2.1.1.17, 2.1.1.71
   S-adenosyl-L-methionine + phosphatidylethanolamine (1-18:0, 2-16:1) → H+ + S-adenosyl-L-homocysteine + phosphatidyl-N-methylethanolamine (1-18:0, 2-16:1)  (endoplasmic reticulum membrane)
   Genes: YGR157W [Seq_1775] or YJR073C [Seq_2713]
   Evidence: PMID 22345606

554. phosphatidyl-N-methylethanolamine methyltransferase (1-18:0, 2-16:1), ER membrane, EC 2.1.1.17, 2.1.1.71
   S-adenosyl-L-methionine + phosphatidyl-N-methylethanolamine (1-18:0, 2-16:1) → H+ + S-adenosyl-L-homocysteine + phosphatidyl-N,N-dimethylethanolamine (1-18:0, 2-16:1)  (endoplasmic reticulum membrane)
   Genes: YJR073C [Seq_2713]
   Evidence: PMID 22345606

555. phosphatidyl-N,N-dimethylethanolamine methyltransferase (1-18:0, 2-16:1), ER membrane, EC 2.1.1.17, 2.1.1.71
   S-adenosyl-L-methionine + phosphatidyl-N,N-dimethylethanolamine (1-18:0, 2-16:1) → H+ + S-adenosyl-L-homocysteine + phosphatidylcholine (1-18:0, 2-16:1)  (endoplasmic reticulum membrane)
   Genes: YJR073C [Seq_2713]
   Evidence: PMID 22345606

556. PC phospholipase B (1-18:0, 2-16:1), ER membrane, EC 3.1.1.5
   H2O + phosphatidylcholine (1-18:0, 2-16:1) → H+ + palmitoleate + 1-acylglycerophosphocholine (18:0)  (endoplasmic reticulum membrane)
   Genes: YML059C [Seq_1451]
   Evidence: PMID 22345606

557. cholinephosphotransferase (1-18:0, 2-16:1), ER membrane, EC 2.7.8.1, 2.7.8.2
   diglyceride (1-18:0, 2-16:1) + CDP-choline → H+ + CMP + phosphatidylcholine (1-18:0, 2-16:1)  (endoplasmic reticulum membrane)
   Genes: YNL130C [Seq_936]
   Evidence: PMID 22345606

558. PA phosphatase (1-18:1, 2-16:1), ER membrane, EC 3.1.3.4
   H2O + phosphatidate (1-18:1, 2-16:1) → phosphate + diglyceride (1-18:1, 2-16:1)  (endoplasmic reticulum membrane)
   Genes: YMR165C [Seq_291]
   Evidence: PMID 22345606

559. DAG kinase (1-18:1, 2-16:1), ER membrane, EC 2.7.1.174
   diglyceride (1-18:1, 2-16:1) + CTP → H+ + phosphatidate (1-18:1, 2-16:1) + CDP  (endoplasmic reticulum membrane)
   Genes: YOR311C [Seq_4617]
   Evidence: PMID 22345606

560. CDP-diacylglycerol synthase (1-18:1, 2-16:1), ER membrane, EC 2.7.7.41
   H+ + phosphatidate (1-18:1, 2-16:1) + CTP ⇌ diphosphate + CDP-diacylglycerol (1-18:1, 2-16:1)  (endoplasmic reticulum membrane)
   Genes: YBR029C [Seq_2170]
   Evidence: PMID 22345606

561. PS synthase (1-18:1, 2-16:1), ER membrane, EC 2.7.8.8
   CDP-diacylglycerol (1-18:1, 2-16:1) + L-serine → H+ + CMP + phosphatidyl-L-serine (1-18:1, 2-16:1)  (endoplasmic reticulum membrane)
   Genes: YER026C [Seq_3269]
   Evidence: PMID 22345606

562. PI synthase (1-18:1, 2-16:1), ER membrane, EC 2.7.8.11
   CDP-diacylglycerol (1-18:1, 2-16:1) + myo-inositol → H+ + CMP + 1-phosphatidyl-1D-myo-inositol (1-18:1, 2-16:1)  (endoplasmic reticulum membrane)
   Genes: YPR113W [Seq_5358]
   Evidence: PMID 22345606

563. ethanolaminephosphotransferase (1-18:1, 2-16:1), ER membrane, EC 2.7.8.1, 2.7.8.2
   diglyceride (1-18:1, 2-16:1) + CDP-ethanolamine → H+ + CMP + phosphatidylethanolamine (1-18:1, 2-16:1)  (endoplasmic reticulum membrane)
   Genes: YNL130C [Seq_936]
   Evidence: PMID 22345606

564. PE methyltransferase (1-18:1, 2-16:1), ER membrane, EC 2.1.1.17, 2.1.1.71
   S-adenosyl-L-methionine + phosphatidylethanolamine (1-18:1, 2-16:1) → H+ + S-adenosyl-L-homocysteine + phosphatidyl-N-methylethanolamine (1-18:1, 2-16:1)  (endoplasmic reticulum membrane)
   Genes: YGR157W [Seq_1775] or YJR073C [Seq_2713]
   Evidence: PMID 22345606

565. phosphatidyl-N-methylethanolamine methyltransferase (1-18:1, 2-16:1), ER membrane, EC 2.1.1.17, 2.1.1.71
   S-adenosyl-L-methionine + phosphatidyl-N-methylethanolamine (1-18:1, 2-16:1) → H+ + S-adenosyl-L-homocysteine + phosphatidyl-N,N-dimethylethanolamine (1-18:1, 2-16:1)  (endoplasmic reticulum membrane)
   Genes: YJR073C [Seq_2713]
   Evidence: PMID 22345606

566. phosphatidyl-N,N-dimethylethanolamine methyltransferase (1-18:1, 2-16:1), ER membrane, EC 2.1.1.17, 2.1.1.71
   S-adenosyl-L-methionine + phosphatidyl-N,N-dimethylethanolamine (1-18:1, 2-16:1) → H+ + S-adenosyl-L-homocysteine + phosphatidylcholine (1-18:1, 2-16:1)  (endoplasmic reticulum membrane)
   Genes: YJR073C [Seq_2713]
   Evidence: PMID 22345606

567. PC phospholipase B (1-18:1, 2-16:1), ER membrane, EC 3.1.1.5
   H2O + phosphatidylcholine (1-18:1, 2-16:1) → H+ + palmitoleate + 1-acylglycerophosphocholine (18:1)  (endoplasmic reticulum membrane)
   Genes: YML059C [Seq_1451]
   Evidence: PMID 22345606

568. cholinephosphotransferase (1-18:1, 2-16:1), ER membrane, EC 2.7.8.1, 2.7.8.2
   diglyceride (1-18:1, 2-16:1) + CDP-choline → H+ + CMP + phosphatidylcholine (1-18:1, 2-16:1)  (endoplasmic reticulum membrane)
   Genes: YNL130C [Seq_936]
   Evidence: PMID 22345606

Subsystem: Glycerophospholipid metabolism